TIF35 (SGD:S000002837)
Organism: Saccharomyces cerevisiae S288C
Type: Gene Ontology causal activity model

Annotated activities:
- TIF35 acts in translational termination [PMID 25925566]
- TIF35 acts in translation reinitiation [PMID 20679478]
- TIF35 acts in translational initiation [PMID 9671501]
- TIF35 has translation initiation factor activity [PMID 9671501]
- TIF35 has zinc ion binding [PMID 30358795]
Other statements:
- TIF35 (located in cytoplasmic stress granule) [PMID 26777405]
- TIF35 (part of eukaryotic translation initiation factor 3 complex) [PMID 9660829]
- TIF35 (part of multi-eIF complex) [PMID 15838098]